Formaldehyde degradation in Methylosinus trichosporium

Class: One-carbon metabolism

Sub-pathway: formate from formaldehyde (H(4)MPT route)
Step 3 of 5: Methenyltetrahydromethanopterin cyclohydrolase, gene mch, UniProt Q9RPD4, EC 3.5.4.27
  5,10-methenyl-5,6,7,8-tetrahydromethanopterin + H2O = N(5)-formyl-5,6,7,8-tetrahydromethanopterin + H(+) [RHEA:19053]
  Location: Cytoplasm
